(2R,4E)-2-amino-5-({[(2S,3R)-2-hydroxy-3-(1H-indol-3-yl)butanamido]methanimidoyl}amino)pent-4-enoate (cpd35001) in ModelSEED biochemistry

formula C18H24N5O4, charge 1, mass 373.411; SMILES C[C@H](c1c[nH]c2ccccc12)[C@H](O)C(=O)NC(=[NH2+])N/C=C/C[C@H]([NH3+])C(=O)[O-]; InChIKey XIEXSAVJORFUFN-UMVKEKTISA-O

MetaCyc CPD-18937

Formed in:
- NH3 + indolmycin B => (2R,4E)-2-amino-5-({[(2S,3R)-2-hydroxy-3-(1H-indol-3-yl)butanamido]methanimidoyl}amino)pent-4-enoate (rxn42151)
- ATP + 4,5-dehydro-L-arginine + (2S,3R)-2-hydroxy-3-(1H-indol-3-yl)butanoate <=> PPi + AMP + (2R,4E)-2-amino-5-({[(2S,3R)-2-hydroxy-3-(1H-indol-3-yl)butanamido]methanimidoyl}amino)pent-4-enoate (rxn44507)
Consumed in:
- (2R,4E)-2-amino-5-({[(2S,3R)-2-hydroxy-3-(1H-indol-3-yl)butanamido]methanimidoyl}amino)pent-4-enoate => N-demethylindolmycin + (2S)-2-amino-5-iminopentanoate (rxn46782)